aliphatic glucosinolate biosynthesis, side chain elongation cycle

Source: MetaCyc pathway diagram

Processes:
1. H2O + 5-(methylthio)-2-oxopentanoate + acetyl-CoA => coenzyme A + 2-[(3'-methylthio)propyl]malate + H+
   catalysed by: methylthioalkylmalate synthase; methylthioalkylmalate synthase [plastid stroma] (needs or is activated by Mn2+ [plastid stroma]) (inhibited by EDTA [plastid stroma])
2. 2-[(3'-methylthio)propyl]malate => 2-[(2'-methylthio)propyl]maleate + H2O
3. 2-[(2'-methylthio)propyl]maleate + H2O => 3-[(3'-methylthio)propyl]malate
4. NAD+ + 3-[(3'-methylthio)propyl]malate => 3-isopropyl-6-(methylthio)-2-oxohexanoate + H+ + NADH
5. H+ + 3-isopropyl-6-(methylthio)-2-oxohexanoate => 6-(methylthio)-2-oxohexanoate + CO2
6. H2O + acetyl-CoA + 6-(methylthio)-2-oxohexanoate => H+ + 2-[(4'-methylthio)butyl]malate + coenzyme A
   catalysed by: methylthioalkylmalate synthase [plastid stroma] (needs or is activated by Mn2+ [plastid stroma]) (inhibited by EDTA [plastid stroma])
7. 2-[(4'-methylthio)butyl]malate => 2-[(2'-methylthio)butyl]maleate + H2O
8. 2-[(2'-methylthio)butyl]maleate + H2O => 3-[(4'-methylthio)butyl]malate
9. NAD+ + 3-[(4'-methylthio)butyl]malate => H+ + NADH + 3-isopropyl-7-(methylthio)-2-oxoheptanoate
10. H+ + 3-isopropyl-7-(methylthio)-2-oxoheptanoate => CO2 + 7-(methylthio)-2-oxoheptanoate
11. acetyl-CoA + 7-(methylthio)-2-oxoheptanoate + H2O => coenzyme A + H+ + 2-[(5'-methylthio)pentyl]malate
   catalysed by: methylthioalkylmalate synthase [plastid stroma] (needs or is activated by Mn2+ [plastid stroma]) (inhibited by EDTA [plastid stroma])
12. 2-[(5'-methylthio)pentyl]malate => 2-[(2'-methylthio)pentyl]maleate + H2O
13. 2-[(2'-methylthio)pentyl]maleate + H2O => 3-[(5'-methylthio)pentyl]malate
14. 3-[(5'-methylthio)pentyl]malate + NAD+ => H+ + 3-isopropyl-8-(methylthio)-2-oxooctanoate + NADH
15. 3-isopropyl-8-(methylthio)-2-oxooctanoate + H+ => CO2 + 8-(methylthio)-2-oxooctanoate
16. H2O + acetyl-CoA + 8-(methylthio)-2-oxooctanoate => H+ + 2-[(6'-methylthio)hexyl]malate + coenzyme A
   catalysed by: methylthioalkylmalate synthase [plastid stroma] (needs or is activated by Mn2+ [plastid stroma]) (inhibited by EDTA [plastid stroma])
17. 2-[(6'-methylthio)hexyl]malate => 2-[(2'-methylthio)hexyl]maleate + H2O
18. 2-[(2'-methylthio)hexyl]maleate + H2O => 3-[(6'-methylthio)hexyl]malate
19. NAD+ + 3-[(6'-methylthio)hexyl]malate => H+ + NADH + 3-isopropyl-9-(methylthio)-2-oxononanoate
20. 3-isopropyl-9-(methylthio)-2-oxononanoate + H+ => CO2 + 9-(methylthio)-2-oxononanoate
21. acetyl-CoA + H2O + 9-(methylthio)-2-oxononanoate => H+ + coenzyme A + 2-[(7'-methylthio)heptyl]malate
   catalysed by: methylthioalkylmalate synthase [plastid stroma] (needs or is activated by Mn2+ [plastid stroma]) (inhibited by EDTA [plastid stroma])
22. 2-[(7'-methylthio)heptyl]malate => 2-[(2'-methylthio)heptyl]maleate + H2O
23. 2-[(2'-methylthio)heptyl]maleate + H2O => 3-[(7'-methylthio)heptyl]malate
24. NAD+ + 3-[(7'-methylthio)heptyl]malate => 3-isopropyl-10-(methylthio)-2-oxodecanoate + NADH + H+
25. H+ + 3-isopropyl-10-(methylthio)-2-oxodecanoate => CO2 + 10-(methylthio)-2-oxodecanoate
26. a proteinogenic amino acid + 10-(methylthio)-2-oxodecanoate => a 2-oxo carboxylate + L-hexahomomethionine
27. a proteinogenic amino acid + 9-(methylthio)-2-oxononanoate => a 2-oxo carboxylate + L-pentahomomethionine
28. 8-(methylthio)-2-oxooctanoate + a proteinogenic amino acid => L-tetrahomomethionine + a 2-oxo carboxylate
29. a proteinogenic amino acid + 7-(methylthio)-2-oxoheptanoate => L-trihomomethionine + a 2-oxo carboxylate
30. 6-(methylthio)-2-oxohexanoate + a proteinogenic amino acid <=> L-dihomomethionine + a 2-oxo carboxylate
   catalysed by: branched-chain aminotransferase

Identifier: PWYQT-4450
